Pathway figure: NF-ĸB signaling pathway
Paper: Primary Central Nervous System Lymphomas: A Diagnostic Overview of Key Histomorphologic, Immunophenotypic, and Genetic Features. Marietya I. S. Lauw, et al. Diagnostics (Basel). 2020 Dec;10(12):1076. PMC7764608, F5
Text mining of the figure suggests these Homo sapiens genes: BCR, JAK1, JAK2, MYD88, SYK, STAT6, STAT3, IRAK1, IRAK4, CARD11, PIM1, MALT1, PIM2, TRAF6, CD44, BCL2, MYC, RGS13, CD79A, CD79B

Caption: NF-ĸB signaling pathway. In PCNSL, activation of NF-ĸB signaling pathway can be mediated through the gain of 18q21.33-q23, activating the mutation of CARD11 and stimulation of the B-cell receptor (BCR), tumor necrosis factor (TNF), or toll-like receptor (TLR) pathway. MYD88 mutations, which are frequently seen in PCNSL, lead to spontaneous assembly of a protein complex containing IRAK1 and IRAK4, ultimately resulting in NF-ĸB signaling pathway activation, Janus kinase (JAK) activation of STAT3 pathway, and the secretion of IL-6, IL-10, and interferon-β. TNF-R: TNF receptor, MYD88: Myeloid differentiation primary response gene 88, CARD11: Caspase recruitment domain family member 11, IRAK1/4: Interleukin 1 receptor-associated kinase 1/4, TRAF6: Tumor necrosis factor receptor (TNFR)-associated factor 6, BCR: B-cell receptor, SyK: Spleen tyrosine kinase, BTK: Bruton’s tyrosine kinase, PKC-β: Protein kinase C β type, MALT1: Mucosa-associated lymphoid tissue lymphoma 1, Bcl-10: B-cell lymphoma/leukemia 10, JAK1/2: Janus kinase 1/2, STAT3/6: Signal transducer and activator of transcription 3/6, IL-4/10: Interleukin 4/10.
